APP (Homo sapiens): relations recorded in Comparative Toxicogenomics Database
Gene-to-gene relations here were derived automatically, often by joining two papers through a shared chemical. They need not mean that one gene acts on the other.

APP catalyses a step that follows the step catalysed by ACE [PMID 14738173, 28721267]; ADRB2 [PMID 17369603, 28721267]; ALOX12 [PMID 17027136, 28721267]; ALOX15 [PMID 23872364, 28721267]; ALOX5 [PMID 18295198, 28721267]; ANXA1 [PMID 21777521, 28721267]; CAT [PMID 10899936, 28721267]; CES1 [PMID 21049984, 28721267]; CES2 [PMID 21049984, 28721267]; DUSP1 [PMID 21911040, 28721267]; EGF [PMID 15613483, 17805209, 28721267]; FADS1 [PMID 28721267]; FGF20 [PMID 12360478, 28721267]; GSTM2 [PMID 10905636, 28721267]; GSTM3 [PMID 10905636, 28721267]; HIF1A [PMID 20042640, 28721267]; HMOX1 [PMID 19428335, 22155307, 28721267]; HPGD [PMID 19584167, 28721267]; IL10 [PMID 7582491, 12548226, 28721267]; IL1A [PMID 8218930, 15167967, 21513769, 28721267]; IL1B [PMID 1515551, 7582491, 9266823, 11229466, 11854442, 12512699 and 25 more]; NOS2 [PMID 21147091, 28721267]; PDGFA [PMID 19201774, 28721267]; PLA2G5 [PMID 9495842, 28721267]; PLD1 [PMID 17640750, 28721267].
APP catalyses a step that follows the step catalysed by PLD2 [PMID 17640750, 28721267]; PTGES [PMID 17369862, 19428335, 20042640, 28721267]; PTGES2 [PMID 28721267]; PTGS1 [PMID 10231640, 10718109, 14508638, 16894348, 17084486, 19751497 and 1 more]; PTGS2 [PMID 7575673, 8621535, 8662662, 9266823, 9705326, 10231640 and 54 more]; SIRT1 [PMID 20844277, 23257246, 28721267]; SLC23A2 [PMID 17964426, 24276282]; SOD2 [PMID 14514642, 28721267]; TNF [PMID 1515551, 1993070, 9576062, 12743569, 15489888, 16492401 and 9 more]; VEGFA [PMID 21681689, 28721267].
APP catalyses a step that precedes the step catalysed by GPX1 [PMID 8428933, 12192006, 15184668, 24276282]; GPX2 [PMID 8428933, 12192006, 24276282]; GSTP1 [PMID 12192006, 15231573, 24276282]; GSTZ1 [PMID 1846734, 12192006, 24276282]; IL1B [PMID 19464278, 21706413]; MPO [PMID 12192006, 24276282, 34085520]; SOD1 [PMID 12192006, 19243126, 24276282]; SOD2 [PMID 12192006, 15964507, 16619034, 17895890, 18930813, 19265433 and 5 more].
APP changes the state of ABCC1 [PMID 15672542, 17964426]; ACTB [PMID 17964426, 20043646]; ACTN1 [PMID 17964426, 20043646]; ACTN4 [PMID 17964426, 20043646]; AGT [PMID 17964426, 20977208, 26111765, 31144504]; AHR [PMID 18180859, 29724254, 32376357, 33971107]; AKT1 [PMID 12192006, 24276282, 30296409]; ALB [PMID 12192006, 23246481, 24276282]; ALDH2 [PMID 17964426, 22339434]; ALDH3B1 [PMID 17964426, 20699116]; ALDOA [PMID 17964426, 20043646]; AMY1A [PMID 12192006, 24276282, 32714076]; APOA1 [PMID 17964426, 18778096]; AR [PMID 12970580, 24555532, 33971107]; AREG [PMID 22820758, 23159501, 23548138, 33971107]; AS3MT [PMID 12192006, 24276282, 27721063]; ATF6 [PMID 19675143, 20554909, 33971107]; ATM [PMID 12192006, 24276282, 30296409]; ATP5F1A [PMID 17964426, 19374891]; ATP5PF [PMID 15949477, 19464278, 21706413]; ATP7A [PMID 12192006, 21242307, 24276282]; ATP7B [PMID 12192006, 21242307, 24276282]; BAK1 [PMID 28189646, 33971107]; BCL2 [PMID 17136320, 19464278, 21706413]; BCL2L1 [PMID 28189646, 33971107].
APP changes the state of BECN1 [PMID 12192006, 20525898, 24276282]; BID [PMID 12192006, 12576300, 15799720, 16157298, 16647178, 17265450 and 7 more]; BRD4 [PMID 12192006, 24276282, 24759736]; CA2 [PMID 17964426, 20043646]; CACNA1C; CAP1 [PMID 17964426, 20043646]; CAPZB [PMID 17964426, 20043646]; CASP1 [PMID 28814068, 30878009, 31313453, 31836503, 33159583, 33971107 and 2 more]; CASP3 [PMID 9989825, 10936186, 12192006, 12672908, 14505808, 14753751 and 63 more]; CASP7 [PMID 12192006, 24276282, 34077701]; CASP9 [PMID 12192006, 12626342, 15876423, 19675143, 20878536, 24276282 and 9 more]; CAV1 [PMID 12192006, 21705337, 24276282, 25512378]; CAVIN1 [PMID 12192006, 21705337, 24276282]; CCL2 [PMID 10359894, 10919993, 12192006, 17618502, 18303122, 19158351 and 11 more]; CCL21 [PMID 12192006, 24276282, 33491125]; CCL25 [PMID 12192006, 24276282, 33491125]; CCL26 [PMID 12192006, 24276282, 33491125]; CCL5 [PMID 10359894, 10919993, 12192006, 21963154, 24276282, 32487172 and 1 more]; CD59 [PMID 12192006, 12361925, 17045307, 24276282]; CDH1 [PMID 12192006, 18791180, 24276282]; CDH5 [PMID 12192006, 24211779, 24276282]; CDK2 [PMID 17964426, 26910110]; CDKN1A [PMID 12192006, 24276282, 29486183]; CDKN2A [PMID 31551408, 33971107]; CEBPB [PMID 9378980, 12192006, 24276282].
APP changes the state of CFL1 [PMID 17964426, 20043646]; CLU [PMID 12192006, 21242307, 24276282]; CREB1; CRP [PMID 19675143, 33971107]; CSF2 [PMID 10051702, 10645887, 11694458, 17618502, 19460412, 20801209 and 6 more]; CSF3 [PMID 20026096, 33971107]; CTNNB1 [PMID 12192006, 24211779, 24276282]; CXCL1 [PMID 12192006, 23638009, 24276282, 25219656, 27377055, 28555929 and 3 more]; CXCL5 [PMID 12192006, 24276282, 33491125]; CXCL6 [PMID 12192006, 24276282, 33491125]; CXCL8 [PMID 8969274, 10051702, 10359894, 10919993, 12192006, 15337792 and 40 more]; CYCS [PMID 12192006, 20525898, 24276282]; CYP1A1 [PMID 18180859, 29724254, 32376357, 33971107]; DKK4 [PMID 12192006, 24276282, 33491125]; DNMT1 [PMID 31551408, 33971107]; DNMT3B [PMID 31551408, 33971107]; DPYSL2 [PMID 17964426, 19374891]; DYNLT3 [PMID 17964426, 20043646]; EDN1 [PMID 12192006, 14623829, 20021702, 24276282]; EIF4E [PMID 9545260, 12192006, 24276282]; EIF4EBP1 [PMID 9545260, 12192006, 24276282]; ENO1 [PMID 17964426, 19374891]; EP300 [PMID 17395887, 33971107]; EREG [PMID 29703138, 33971107]; ESR1 [PMID 15253042, 33971107].
APP changes the state of EZH2 [PMID 31551408, 33971107]; FGF2 [PMID 8849686, 12192006, 24276282, 31026735, 33971107]; FGFR1 [PMID 8849686, 12192006, 24276282]; FN1 [PMID 12192006, 15086456, 24276282]; GSTA4 [PMID 15829614, 17964426]; GSTP1 [PMID 9463521, 17964426, 18232660]; HMGB1 [PMID 12192006, 17513788, 24276282]; HMOX1 [PMID 12192006, 21552291, 24276282]; HPRT1 [PMID 7508562, 12192006, 22539617, 24276282]; HSP90AA1 [PMID 17964426, 18232660]; HSPA1A [PMID 12192006, 17513788, 17964426, 18232660, 19675143, 24276282 and 1 more]; HSPA1L [PMID 17964426, 18232660]; HSPA5 [PMID 17964426, 18232660]; HSPA9 [PMID 17964426, 18232660]; HSPD1 [PMID 17964426, 18232660]; ICAM1 [PMID 12192006, 24276282, 28214884]; IFNG [PMID 19159656, 28253935, 29202419, 32620109, 33971107]; IKBKG [PMID 12192006, 24276282, 30296409]; IL10 [PMID 17618502, 23638009, 26588473, 32620109, 33971107]; IL13 [PMID 32725971, 33971107, 36549504]; IL17A [PMID 31086988, 33971107, 35670047]; IL18 [PMID 12192006, 17630318, 18951874, 24276282, 33971107]; IL1A [PMID 21818627, 23962744, 28341207, 29103985, 33971107]; IL1B [PMID 12192006, 15744755, 17618502, 17964426, 18406506, 18700232 and 22 more]; IL1R1 [PMID 12192006, 16354686, 24276282].
APP changes the state of IL2 [PMID 19464278, 21706413, 22429591]; IL22 [PMID 12192006, 24276282, 33491125]; IL24 [PMID 29703138, 33971107]; IL4 [PMID 19159656, 23618096, 33971107]; IL5 [PMID 26588473, 32725971, 33971107]; IL6 [PMID 9378980, 10022265, 11216681, 12192006, 15744755, 17301066 and 51 more]; IL6ST [PMID 12192006, 24276282, 33491125]; IL7 [PMID 20026096, 33971107]; JUN; KDM2A [PMID 31551408, 33971107]; KEAP1 [PMID 12192006, 24276282, 25742418]; LHB [PMID 12192006, 24276282, 33491125]; LRRC59 [PMID 17964426, 20043646]; LYZ [PMID 31301536, 33971107]; MAP2K7 [PMID 12192006, 24276282, 28939911]; MAP3K5 [PMID 12192006, 24276282, 28939911]; MAPK1 [PMID 29341888]; MAPK3 [PMID 29341888]; MAPK8 [PMID 8878481, 9362518, 10318845, 10748139, 11279271, 11389443 and 19 more]; MDM2 [PMID 12192006, 21552291, 24276282]; MIF [PMID 12192006, 24276282, 33491125]; MMP1 [PMID 19337515, 29731195, 33971107]; MMP2 [PMID 11929863, 12192006, 14672615, 15531749, 17561096, 17964426 and 6 more]; MMP9 [PMID 12192006, 15531749, 24276282, 29716632, 33971107, 35247514]; MTOR [PMID 12192006, 24276282, 30296409].
APP changes the state of MUC5AC [PMID 29787794, 33971107]; MYD88 [PMID 12192006, 16354686, 24276282]; NFE2L2 [PMID 12192006, 24276282, 24866057, 29486183]; NFKB1 [PMID 9378980, 9973483, 10022265, 10723127, 11723063, 11961005 and 8 more]; NFKBIA [PMID 12192006, 21347231, 24276282]; NOS3 [PMID 12192006, 19105596, 24276282]; NOTCH1 [PMID 12192006, 24276282, 25108166, 33159583, 33971107]; PARP1 [PMID 12192006, 14505808, 15228596, 15876423, 18977016, 19464278 and 19 more]; PDGFB [PMID 28189646, 33971107]; PDIA3 [PMID 17964426, 18232660]; PHGDH [PMID 17964426, 20043646]; PIK3C3 [PMID 12192006, 20525898, 24276282]; PIN1 [PMID 17964426, 23231502]; PKM [PMID 17964426, 27978618]; PRDX1 [PMID 17964426, 18232660]; PRNP [PMID 19464278, 19697239, 21706413]; PTGS2 [PMID 17395887, 33971107]; PTK2 [PMID 11181820, 11329530, 11488593, 12177198, 12192006, 12472888 and 77 more]; RELA [PMID 9378980, 9973483, 10022265, 10723127, 11723063, 11961005 and 10 more]; SAMHD1 [PMID 17964426, 20043646]; SCARB1 [PMID 17964426, 22442701]; SELE [PMID 12192006, 24276282, 28214884]; SERBP1 [PMID 17964426, 20043646]; SERPINE1 [PMID 11681624, 22886847]; SIRT1 [PMID 12192006, 24276282, 25512378].
APP changes the state of SIRT3 [PMID 17964426, 21449565]; SOD1 [PMID 12192006, 15096637, 15620721, 24276282, 31162603]; SOD2 [PMID 17964426, 19374891]; SP1 [PMID 12192006, 19105596, 24276282]; SPP1 [PMID 12192006, 24276282, 33491125]; SREBF2 [PMID 12192006, 18032389, 24276282]; SRP9 [PMID 17964426, 20043646]; TBXA2R [PMID 18158556, 22610977]; TET1 [PMID 31551408, 33971107]; TGFA [PMID 22820758, 24555532, 33971107]; TGFB1 [PMID 11216681, 15744755, 19268487, 22886847, 33971107]; TIMP1 [PMID 29716632, 31743964, 33971107]; TLR4 [PMID 17964426, 19627980]; TNF [PMID 7539275, 8886760, 10919993, 11726202, 12192006, 15613243 and 34 more]; TNFRSF1A [PMID 12192006, 15550384, 24276282, 33491125]; TNFSF13B [PMID 12192006, 24276282, 33491125]; TP53 [PMID 11050162, 12192006, 15242773, 17136320, 17964426, 19464278 and 4 more]; TPI1 [PMID 17964426, 19374891]; TRAF6 [PMID 12192006, 16354686, 24276282]; TSLP [PMID 18049884, 31743964, 33971107]; TUBA1B [PMID 17964426, 20043646]; VCAM1 [PMID 12192006, 24276282, 28214884]; VDAC1 [PMID 12192006, 20937774, 24276282, 28343033]; VDAC2 [PMID 12192006, 17964426, 20043646, 24276282, 29229420]; VEGFA [PMID 12192006, 17630318, 19910455, 24276282, 29703138, 31026735 and 1 more].
APP changes the state of VIM [PMID 1309948, 2457808, 2844759, 5961668, 6218823, 8107964 and 52 more]; XBP1 [PMID 12192006, 23885834, 24276282].
APP controls consumption of Copper [PMID 12572668, 15635660]; L-ascorbic acid [PMID 17964426, 24276282]; diquat; ethanol [PMID 19464278, 21706413]; menadione [PMID 12192006, 22886847, 24276282]; paraquat; phosphatidylcholine(1+) [PMID 17964426]; pyrogallol [PMID 15699049]; sapropterin [PMID 22886847].
APP controls expression of ADAM10 [PMID 29341888]; AIF1; BACE1 [PMID 20111991, 29341888, 31843630]; BACE2 [PMID 20111991, 29341888]; BAX; BCL2; BDNF; CASP1; CASP3; CAT [PMID 26271894]; CHRNA7 [PMID 29341888]; CYBB; DLG4; DNMT1 [PMID 26492244]; DNMT3B [PMID 26492244]; FOXO3; GABRA1; GAP43; GCH1; GFAP; GRIA2; IL1B; IL6; MGAT3 [PMID 22029407]; MIR106B.
APP controls expression of MMP9; NLRP3; PSEN1 [PMID 22115781]; PTGS2 [PMID 22610977]; RCVRN [PMID 21298039]; SIRT1; SNAP25; SOD1 [PMID 26271894]; SOD2; SOD3; SYP [PMID 31843630]; TGFB1; TLR2 [PMID 22029407]; TLR3 [PMID 22029407]; TLR4 [PMID 22029407]; TNF; TP53 [PMID 22610977]; TXNIP; VDR [PMID 22029407].
APP controls production of 4-hydroxynon-2-enal [PMID 17964426]; 8-epi-prostaglandin F2alpha [PMID 22610977]; L-erythro-7,8-dihydrobiopterin [PMID 22886847]; hydrogen peroxide [PMID 12192006, 24276282]; reactive oxygen species [PMID 19464278, 21706413]; superoxide [PMID 22886847].
APP has its expression controlled by BDNF [PMID 16150056]; CDKN1A; FGF2 [PMID 37664457]; IFNG [PMID 28242320]; MAPK1; MAPK3; NAT10 [PMID 35877022]; PSEN2; TTR.
APP has its state changed by A2M [PMID 17405930, 25720493]; ABCB1 [PMID 11934808, 12182891, 15112361, 18537544, 22115781, 25673500 and 4 more]; ABCG2 [PMID 16266835, 37660740]; ACHE; ADIPOQ [PMID 12182891, 17405930, 19081562, 29991592]; AKR1C3 [PMID 12182891, 19010312, 20036328, 21910479, 22906069, 25211009]; AKR7A2 [PMID 21910479, 22906069, 25211009]; ALAD [PMID 12182891, 16341691, 19515364, 20510440, 25673500, 25728017 and 4 more]; ALB [PMID 11961005, 22906069, 25211009]; ALDH1A1 [PMID 17199430, 19476501, 27793605]; ALDH1A2 [PMID 10862743, 12547725, 16166285, 16368932, 16818722, 16982809 and 5 more]; ALDH1A3 [PMID 16207763, 16836633, 17199430, 17473173, 17526768, 18831967 and 2 more]; ALDH2 [PMID 25673500, 28212632, 28903495, 31843630]; ALOX5 [PMID 10698703, 22906069, 25211009]; AOC3 [PMID 16081681, 22906069, 25211009]; AS3MT [PMID 21440049, 22868225, 24845704, 32650499]; ATOX1 [PMID 7913895, 11784781, 12192006, 12572668, 15699049, 16325427 and 19 more]; ATP7A [PMID 7913895, 11350187, 11784781, 12192006, 12572668, 14985339 and 31 more]; ATP7B [PMID 7913895, 11784781, 12192006, 12572668, 15699049, 16325427 and 25 more]; B2M [PMID 15993987, 16841247]; BACE1 [PMID 23041113, 25523424, 27474742]; BACH1 [PMID 25673500, 28903495, 31843630, 36096218]; BBOX1 [PMID 21439360, 33290254]; BMP15 [PMID 12182891, 22366471]; BMP2 [PMID 12182891, 23313114].
APP has its state changed by CA1 [PMID 15699049, 16266835, 16325427, 16404590, 16648635, 16674922 and 4 more]; CAT [PMID 7491977, 9825118, 11297530, 11641398, 18930813, 19231354 and 8 more]; CGA [PMID 12182891, 19501113, 20378682, 22451503]; CGB3 [PMID 8263139, 12182891, 18191855, 19368227, 20130263, 22429990 and 2 more]; CGB5 [PMID 8263139, 12182891, 18191855, 19368227, 20130263, 22429990 and 2 more]; CGB8 [PMID 8263139, 12182891, 18191855, 19368227, 20130263, 22429990 and 2 more]; CLDN3 [PMID 7913895, 11784781, 12192006, 12572668, 15699049, 16325427 and 19 more]; CLDN4 [PMID 7913895, 11784781, 12192006, 12572668, 15699049, 16325427 and 19 more]; COMT [PMID 12182891, 15288375]; CP [PMID 15993987, 20801540]; CPOX [PMID 11248690, 25211009, 25387246]; CSF2 [PMID 22906069, 25211009, 37871686]; CSF3 [PMID 9018096, 22906069]; CYP19A1 [PMID 9435150, 12182891, 16024248, 16030167, 16054388, 16569475 and 4 more]; CYP1A1 [PMID 12182891, 15276085, 16162502, 22906069, 25061110, 25211009 and 1 more]; CYP1A2 [PMID 15276085, 16162502, 22906069, 25061110, 25211009]; CYP1B1 [PMID 15276085, 16162502]; CYP26A1 [PMID 17199430, 18059332, 19476501]; CYP26B1 [PMID 17199430, 19476501, 29379198]; CYP27A1 [PMID 8443234, 8496670, 9215552, 9660774, 11408283, 11714861 and 8 more]; CYP2A6 [PMID 16627626, 29618714]; CYP2C19 [PMID 9714305, 12182891, 16081039, 30500380]; CYP2C9 [PMID 22906069, 25061110, 25211009]; CYP2D6 [PMID 22906069, 25061110, 25211009]; CYP2E1 [PMID 22906069, 25061110, 25211009].
APP has its state changed by CYP3A4 [PMID 16081039, 22906069, 25061110, 25211009, 30500380]; CYP4A11 [PMID 22906069, 25061110, 25211009]; DCXR [PMID 22906069, 25211009, 28595002]; DDC [PMID 11445284, 22906069]; DEK [PMID 22906069, 28558019]; DIO1 [PMID 16131326, 16935842, 17105838, 21565810, 23397585]; DIO2 [PMID 23397585, 26004626]; DIO3 [PMID 23397585]; EGF [PMID 1502195, 15699049, 16266835, 16325427, 16404590, 16648635 and 4 more]; EGFR [PMID 17405930, 19625624]; ERCC6 [PMID 22906069, 25440059]; ESR1 [PMID 12182891, 16061840, 16266835, 31689473]; ESRRA [PMID 12182891, 20351196]; F2 [PMID 2125206, 12182891]; FGF8 [PMID 12182891]; FGF9 [PMID 12182891, 22798350]; FLOT1 [PMID 22669515, 25895662]; FLOT2 [PMID 22669515, 25895662]; FSHB [PMID 8263139, 12182891, 17028438, 18535249, 19081562, 19501113 and 12 more]; FTH1 [PMID 15993987]; FTL [PMID 15993987, 16822677]; FTMT [PMID 15993987, 21616139]; FXN [PMID 15993987, 16120311]; GATM [PMID 16820567, 18428409, 22906069]; GCLC [PMID 12182891, 16266835, 19515364, 25673500].
APP has its state changed by GCLM [PMID 12182891, 18560528, 21925580, 25673500, 25728017, 28903495 and 1 more]; GDF9 [PMID 12182891, 22366471]; GPX1 [PMID 8824885, 22906069, 25211009]; GSS [PMID 12182891, 21967774, 25673500]; GSTA1 [PMID 12182891, 19515364, 25673500]; GSTM1 [PMID 12182891, 19515364, 21440049, 25673500, 25728017, 32650499]; GSTO2 [PMID 21440049, 32650499]; GSTP1 [PMID 12182891, 18560528, 19515364, 21967774, 25673500]; GSTT1 [PMID 12182891, 15707952, 15935803, 19515364, 21440049, 21967774 and 5 more]; HAMP [PMID 15993987, 16460831, 16648237]; HCAR2 [PMID 16386710, 17199430, 19476501]; HCAR3 [PMID 16386710, 17199430, 19476501]; HECTD4 [PMID 25673500, 28212632, 28903495, 31843630]; HFE [PMID 10085150, 12393473, 15993987, 16823846, 16841247, 16877869 and 3 more]; HMOX1 [PMID 15602829, 15993987, 16959961, 17199430, 18178725, 19136476 and 4 more]; HSD17B1 [PMID 12182891, 16054388, 18855374]; HSD17B12 [PMID 12182891, 16166196, 17280614, 17641292]; HSD17B2 [PMID 12182891, 16054388]; HSD17B4 [PMID 12182891, 16054388]; HSD17B7 [PMID 12182891, 16054388]; HSPA1B [PMID 15699049, 16266835, 16325427, 16404590, 16513158, 16648635 and 4 more]; HSPA5 [PMID 17405930, 25720493]; HTN3 [PMID 18975018, 22906069, 25211009]; IAPP [PMID 22906069, 23793354, 25211009]; IFNA1 [PMID 15699049, 16005709, 16266835, 16325427, 16404590, 16648635 and 4 more].
APP has its state changed by IFNA13 [PMID 15699049, 16005709, 16266835, 16325427, 16404590, 16648635 and 4 more]; IFNG [PMID 15699049, 16266835, 16325427, 16404590, 16648635, 16674922 and 7 more]; IGF1 [PMID 12182891, 17656051, 19081562, 21239528, 21315524, 22798350 and 5 more]; IGF2 [PMID 12182891, 24055520]; IL13 [PMID 22906069, 24518246, 25211009]; IL1A [PMID 1502195, 9278552, 15699049, 16266835, 16325427, 16404590 and 5 more]; IL1B [PMID 1502195, 10802230, 15699049, 16266835, 16325427, 16404590 and 7 more]; IL6 [PMID 15699049, 16266835, 16325427, 16404590, 16513158, 16648635 and 6 more]; INS [PMID 2173694, 11334413, 16483873, 17405930, 17785466, 20165829 and 9 more]; LEP [PMID 10965932, 15699049, 16266835, 16325427, 16404590, 16648635 and 4 more]; LHB [PMID 8263139, 12182891, 19394185, 23433069]; LRP1; MCOLN1 [PMID 15699049, 16266835, 16325427, 16404590, 16648635, 16674922 and 4 more]; MIR182 [PMID 15699049, 16266835, 16325427, 16404590, 16648635, 16674922 and 4 more]; MIR183 [PMID 15699049, 16266835, 16325427, 16404590, 16648635, 16674922 and 4 more]; MIR96 [PMID 15699049, 16266835, 16325427, 16404590, 16648635, 16674922 and 4 more]; MPO [PMID 16081039, 26262998]; MT1A [PMID 12182891, 16266835, 19515364, 22233731, 22995156, 25673500]; MT1M [PMID 12182891, 22233731, 25673500]; MT2A [PMID 12182891, 15993987, 16266835, 20303360, 21328412, 22005883 and 4 more]; MT4 [PMID 12182891, 19515364, 25673500]; MTHFR [PMID 7913895, 11784781, 12192006, 12572668, 15699049, 16325427 and 19 more]; MTR [PMID 21440049, 28889078]; MYL2 [PMID 25673500, 28212632, 28903495, 31843630]; NAMPT [PMID 12182891, 23315983].
APP has its state changed by NBDY [PMID 15699049, 16266835, 16325427, 16404590, 16648635, 16674922 and 4 more]; NGB [PMID 15699049, 15993987, 16266835, 16325427, 16404590, 16648635 and 5 more]; NQO1 [PMID 9343371, 15044633, 22906069, 25211009]; POR [PMID 20561902, 21215309, 22906069, 25061110, 25211009, 27558805 and 1 more]; PPARG [PMID 17199430, 19476501]; PPCDC [PMID 15699049, 16266835, 16325427, 16404590, 16648635, 16674922 and 4 more]; PRDX1 [PMID 22906069, 25211009]; PRKCD [PMID 22906069, 25211009, 25523949]; PRL [PMID 2943108, 12182891, 12650681]; PRNP [PMID 17112476, 22906069, 25211009]; PSEN1 [PMID 12011466, 12805356, 15699049, 16266835, 16325427, 16404590 and 7 more]; PSMB5 [PMID 16162502]; PTGDS [PMID 16386710, 17199430, 19476501]; PTGS1 [PMID 16386710, 17199430, 19476501]; RDH10 [PMID 16982809, 17199430, 19476501]; RXRA [PMID 19659691]; SCO1 [PMID 7913895, 11784781, 12192006, 12572668, 15699049, 16325427 and 19 more]; SCO2 [PMID 7913895, 11784781, 12192006, 12572668, 15699049, 16325427 and 20 more]; SDR16C5 [PMID 17199430, 19476501, 27793605]; SELENBP1 [PMID 7913895, 11784781, 12192006, 12572668, 15699049, 16325427 and 19 more]; SELENOP [PMID 12182891, 21967774, 25673500]; SIRT6 [PMID 22906069, 25211009, 36356655]; SLC11A2 [PMID 12182891, 12220667, 12388109, 15699049, 15993987, 16039939 and 19 more]; SLC22A1 [PMID 18537544, 22115781, 24947867, 27504015]; SLC22A4 [PMID 21256917, 33007874, 33290254].
APP has its state changed by SLC22A5 [PMID 12644265, 15486076, 16826461, 16928358, 18762717, 18981167 and 6 more]; SLC22A6 [PMID 11700559, 12388633, 12777371]; SLC22A8 [PMID 12182891, 21244849, 23097297, 25673500, 32946573]; SLC22A9 [PMID 11700559, 12388633, 12777371]; SLC2A1 [PMID 2173694, 17405930, 23396969]; SLC30A1 [PMID 15699049, 16266835, 16325427, 16404590, 16648635, 16674922 and 4 more]; SLC30A2 [PMID 15699049, 16266835, 16325427, 16404590, 16648635, 16674922 and 8 more]; SLC30A3 [PMID 15699049, 16266835, 16325427, 16404590, 16648635, 16674922 and 4 more]; SLC30A5 [PMID 15699049, 16266835, 16325427, 16404590, 16648635, 16674922 and 4 more]; SLC30A8 [PMID 15699049, 16266835, 16325427, 16404590, 16648635, 16674922 and 4 more]; SLC31A1 [PMID 7913895, 11784781, 12192006, 12572668, 15699049, 16325427 and 20 more]; SLC31A2 [PMID 7913895, 11784781, 12192006, 12572668, 15699049, 16325427 and 19 more]; SLC39A1 [PMID 11301334, 12888280, 14525987, 15322118, 15699049, 16266835 and 9 more]; SLC39A14 [PMID 16266835, 28904291]; SLC39A4 [PMID 12801924, 14709598, 15322118, 15699049, 16266835, 16325427 and 8 more]; SLC39A6 [PMID 12839489, 15699049, 16266835, 16325427, 16404590, 16648635 and 6 more]; SLC39A8 [PMID 15699049, 15993987, 16266835, 16325427, 16404590, 16648635 and 9 more]; SLC3A2 [PMID 12182891, 25673500, 28786956]; SLC45A4 [PMID 22906069, 25211009, 29058724]; SLC46A1 [PMID 17156779, 25211009, 25387246]; SLC47A1 [PMID 16266835, 27871888]; SLC47A2 [PMID 16266835, 27871888]; SLC4A7 [PMID 17687451, 25673500, 28903495, 31843630]; SLC8A1 [PMID 10329968, 15699049]; SLCO1A2 [PMID 18537544, 22115781, 24947867, 27504015].
APP has its state changed by SLCO1B1 [PMID 21440049, 22115781, 23970802, 24947867]; SLCO1B3 [PMID 22115781, 24947867]; SLCO2A1 [PMID 22115781, 24947867]; SLCO2B1 [PMID 22115781, 24947867]; SLCO5A1 [PMID 22115781, 24947867]; SMIM1 [PMID 7913895, 11784781, 12192006, 12572668, 15699049, 16325427 and 19 more]; SMOX [PMID 16081039, 23707493]; SNCA [PMID 22906069, 25211009]; SOD1 [PMID 8824885, 15993987, 16272461, 22906069, 25211009]; SOD2 [PMID 10464329, 11297530, 12538496, 15993987, 16162655, 16910777 and 8 more]; STAR [PMID 12368294, 15863358, 19158428]; STIM1 [PMID 24953315, 25673500, 28903495, 31843630]; SULT1E1 [PMID 12182891]; TF [PMID 1375080, 2308257, 8782865, 11335103, 15993987, 16942756 and 1 more]; TFRC [PMID 15993987, 17091493, 17101452, 24964743, 34648132]; TGFB1 [PMID 12182891, 18635743]; TMPRSS6 [PMID 15993987, 19820698, 19820699]; TNF [PMID 7532385, 7534305, 9374527, 10802230, 12182891, 12723939 and 22 more]; TRPC1 [PMID 24953315, 25673500, 28903495, 31843630]; TRPM7 [PMID 15699049, 16266835, 16325427, 16404590, 16648635, 16674922 and 5 more]; TRPV5 [PMID 15699049, 16266835, 16325427, 16404590, 16648635, 16674922 and 4 more]; TRPV6 [PMID 15699049, 16266835, 16325427, 16404590, 16648635, 16674922 and 5 more]; VDR [PMID 12182891, 19515364, 20692022, 23433214, 25673500, 25728017 and 2 more]; VEGFA [PMID 22906069, 25211009, 31162603].
APP is affected by (-)-epigallocatechin 3-gallate [PMID 23386614]; (24S)-24-hydroxycholesterol [PMID 15148325, 17532301, 19126211]; (R,R,R)-alpha-tocopherol [PMID 12684028]; 1,2,5,6,9,10-hexabromocyclododecane [PMID 22485137]; 17beta-estradiol [PMID 12182891, 12963085, 34318539]; 2,2,2-tetramine [PMID 10940226, 12963085, 17964426, 23541064]; 2,3-dihydroxybenzoic acid [PMID 22129351]; 2,5-dihydroxybenzoic acid [PMID 22129351]; 2-(2-amino-3-methoxyphenyl)chromen-4-one [PMID 18001288, 18346929, 18583042]; 2-deoxy-D-glucose [PMID 17405930]; 27-Hydroxycholesterol [PMID 15148325, 18775495, 19126211, 19158428]; 3,3',5,5'-tetrabromobisphenol A [PMID 22485137]; 3,3',5-triiodo-L-thyronine [PMID 17199430]; 3,4-dihydroxybenzoic acid [PMID 22129351]; 3-methyladenine [PMID 23726866]; 4,7-diphenyl-1,10-phenanthroline [PMID 10940226]; 4-hydroxynon-2-enal [PMID 12419474]; 5-chloro-7-iodoquinolin-8-ol [PMID 16648635, 17680773, 18346929]; 9-cis-retinoic acid [PMID 19659691]; AICA ribonucleotide [PMID 20080969]; ATP [PMID 22906069]; Aluminum [PMID 16308480]; Arsenic [PMID 25304211, 33736254]; Arsenic Trioxide [PMID 20458559]; CTP [PMID 22906069].
APP is affected by Carnitine [PMID 33290254]; Congo Red; Copper [PMID 14985339, 16627626, 16648635, 16886094, 16962711, 17680773 and 10 more]; D-penicillamine [PMID 10940226, 12963085, 17964426]; DDE [PMID 24473795]; DDT [PMID 24473795, 25720399, 35946953]; Delta(9)-tetrahydrocannabinol [PMID 26504004, 27567873, 28721267]; Didymin [PMID 31194956]; FREE Fe [PMID 15993987, 16308480]; GTP [PMID 22906069]; GW 501516 [PMID 22886847]; Ginkgolide C [PMID 18001288]; Glyphosate [PMID 31874349]; Goe 6976 [PMID 19476501]; HEME; Hydrogen [PMID 26271894]; Iron [PMID 15993987, 16308480]; KT 5823 [PMID 18001288]; LY294002 [PMID 16648635]; Manganese [PMID 18583042]; Mecamylamine [PMID 16627626]; Mercury [PMID 12182891, 25673500]; N-acetyl-L-cysteine [PMID 12684028, 28004443]; Nicotine [PMID 16627626, 29618714]; Resveratrol [PMID 16162502, 16212921, 20080969, 23129026, 23386614, 23557933].
APP is affected by Rosiglitazone [PMID 22040807, 31270305]; S-Adenosyl-L-methionine [PMID 22906069]; SB 203580 [PMID 18583042, 28004443]; SB 415286 [PMID 24610780]; Selenium [PMID 19244175]; U0126 [PMID 29341888]; Vitamin E [PMID 19244175]; Zinc deficiency [PMID 12572668, 16648635, 16674922, 18068270, 24855651, 25835329]; acetyl-CoA [PMID 22906069]; acrolein [PMID 16081039, 32699268, 32845096]; all-trans-retinoic acid [PMID 16150056, 17199430, 19476501]; alpha-pinene [PMID 32699268]; aluminium sulfate (anhydrous) [PMID 15961160]; aminoguanidine [PMID 28242320]; anthra[1,9-cd]pyrazol-6(2H)-one [PMID 16648635, 28004443]; aristolochic acid A [PMID 33212167]; azure B [PMID 30500345]; benzene [PMID 15707952]; benzo[a]pyrene [PMID 22316170, 25596431, 27901495, 28329817]; bilobalide [PMID 18001288]; bisdemethoxycurcumin [PMID 19715544]; bisphenol A [PMID 31601247, 37567409]; bisphenol F [PMID 31601247]; buten-2-one [PMID 29618714]; cadmium atom [PMID 29741670].
APP is affected by cannabidiol [PMID 27567873, 30096889]; chloropicrin [PMID 26352163, 28476498]; clozapine [PMID 36482696]; cobalt atom [PMID 12182891]; cobalt dichloride [PMID 19320972]; cocaine [PMID 15009677, 16710320]; coumestrol [PMID 19167446]; creatine [PMID 22906069]; crocidolite asbestos [PMID 29553831]; curcumin [PMID 18537544, 18583042, 27793699, 31521693]; cyclosporin A [PMID 30008028]; cyprodinil [PMID 31939705]; decabromodiphenyl ether [PMID 22485137]; demethoxycurcumin [PMID 19715544]; desferrioxamine B [PMID 15681799, 17964426]; dichlorvos [PMID 11526466]; diethyldithiocarbamic acid [PMID 28242320]; dimercaprol [PMID 15681799]; dimethylarsinic acid [PMID 21440049]; disulfiram [PMID 24690739]; dorsomorphin [PMID 20080969, 26271894]; doxorubicin [PMID 29803840]; enzalutamide [PMID 30940724]; ethylenediaminetetraacetic acid [PMID 17964426]; fenofibrate [PMID 17962197].
APP is affected by flurbiprofen [PMID 17292621, 19659691]; folic acid [PMID 26492244]; fonofos [PMID 22847954]; fulvestrant [PMID 31601247]; gallic acid [PMID 22129351]; ginkgolide B [PMID 19464278]; heparin; heroin [PMID 16710320]; hexadecanoic acid [PMID 33736254]; hydrogen peroxide [PMID 12419474, 15699049, 21179406, 22906069, 23726866, 25211009 and 1 more]; ibuprofen [PMID 11700559, 12777371, 14586007, 15817521]; indometacin [PMID 11700559, 14586007, 16111494]; isoflurane [PMID 17287498]; isoniazide [PMID 30008028]; ivermectin [PMID 32959892]; ketamine [PMID 35378374]; kojic acid [PMID 16595896]; lactacystin [PMID 16162502]; lead diacetate [PMID 21117136, 22279679, 22764079, 23867794, 24462621, 25088297]; lead(0) [PMID 16484331, 19921347, 21315759, 22272629, 22313790, 25673500 and 3 more]; lipopolysaccharide [PMID 28242320]; lithium chloride [PMID 24610780]; lovastatin [PMID 29341888]; melatonin [PMID 10617124, 18537544]; mepanipyrim [PMID 31939705].
APP is affected by mercury dichloride [PMID 10617124]; methamphetamine [PMID 31270305]; methotrexate [PMID 17400583, 21678067]; methyllycaconitine [PMID 29341888]; miquelianin [PMID 23097297]; mitomycin C [PMID 12760830]; monensin A [PMID 35378374]; morin [PMID 18537544]; nickel atom; ochratoxin A [PMID 30008028]; orlistat [PMID 28721267]; ozone [PMID 32699268, 32845096]; paracetamol [PMID 30008028]; paraquat [PMID 27793699, 31715309, 33290254]; parathion [PMID 22847954]; paroxetine [PMID 15681799]; perfluorobutanesulfonic acid [PMID 33772556]; perfluorooctane-1-sulfonic acid [PMID 33772556]; perfluorooctanoic acid [PMID 19162173, 26879310, 33772556]; phorbol 12,13-dibutanoate [PMID 19476501]; phosphoenolpyruvate [PMID 22906069]; pioglitazone [PMID 14586007, 15817521]; piperidine [PMID 17681794]; potassium bromate [PMID 30008028]; pravastatin [PMID 19461118].
APP is affected by pyrimethanil [PMID 31939705]; quercetin [PMID 18001288, 19464278, 22115781]; quinine [PMID 18537544]; raloxifene hydrochloride [PMID 31583774]; ribonucleotide; rotenone [PMID 22906069]; sarin [PMID 19522546]; sevoflurane [PMID 19433662]; silicon dioxide [PMID 24831964, 25895662]; simvastatin [PMID 17241114]; sirolimus [PMID 20542014]; sodium arsenite [PMID 12760830, 21440049, 36209798]; sodium azide [PMID 17405930, 22906069]; sodium nitrite [PMID 25211009]; staurosporine [PMID 12556443, 18001288]; sulindac [PMID 15190207]; sulindac sulfide [PMID 11700559, 12637581, 12777371, 12805356, 14690522, 15274632 and 4 more]; terbufos [PMID 22847954]; tert-butyl hydroperoxide [PMID 12419474]; testosterone enanthate [PMID 17440010]; tetrahydrocurcumin [PMID 19715544]; tetrathiomolybdate(2-) [PMID 15681799]; tetrodotoxin [PMID 35946953]; thiosemicarbazone [PMID 19122148]; tolfenamic acid [PMID 24462621].
APP is affected by trichlorfon [PMID 11526466]; tris(2-butoxyethyl) phosphate [PMID 29024780]; troglitazone [PMID 19140230]; tubocurarine [PMID 29618714]; tunicamycin [PMID 22115781]; uranium atom [PMID 15672453]; urethane [PMID 28818685]; ursolic acid [PMID 34902447]; valproic acid [PMID 22045034, 23179753, 27188386, 30008028]; vitexin [PMID 32926499]; volatile organic compound [PMID 32699268]; zebularine [PMID 26492244].
APP is in a complex with APLP1; APLP2; TTR.